Equation: acetyl-CoA + H2O = acetate + CoA + H(+)
Left side:
- acetyl-CoA [acetyl-CoA(4−)]: CHEBI:57288; formula C23H34N7O17P3S, charge -4; SMILES CC(=O)SCCNC(=O)CCNC(=O)[C@H](O)C(C)(C)COP(=O)([O-])OP(=O)([O-])OC[C@H]1O[C@@H](n2cnc3c(N)ncnc32)[C@H](O)[C@@H]1OP(=O)([O-])[O-]
- H2O [water]: CHEBI:15377; formula H2O, charge 0; SMILES O
Right side:
- acetate: CHEBI:30089; formula C2H3O2, charge -1; SMILES CC(=O)[O-]
- CoA [coenzyme A(4−)]: CHEBI:57287; formula C21H32N7O16P3S, charge -4; SMILES CC(C)(COP(=O)([O-])OP(=O)([O-])OC[C@H]1O[C@@H](n2cnc3c(N)ncnc32)[C@H](O)[C@@H]1OP(=O)([O-])[O-])[C@@H](O)C(=O)NCCC(=O)NCCS
- H(+) [hydron]: CHEBI:15378; formula H, charge 1; SMILES [H+]
Reaction SMILES (left to right): CC(=O)SCCNC(=O)CCNC(=O)[C@H](O)C(C)(C)COP(=O)([O-])OP(=O)([O-])OC[C@H]1O[C@@H](N2C=NC3=C2N=CN=C3N)[C@H](O)[C@@H]1OP(=O)([O-])[O-].[H]O[H]>>CC(=O)[O-].CC(C)(COP(=O)([O-])OP(=O)([O-])OC[C@H]1O[C@@H](N2C=NC3=C2N=CN=C3N)[C@H](O)[C@@H]1OP(=O)([O-])[O-])[C@@H](O)C(=O)NCCC(=O)NCCS.[H+]
Status: approved, chemically balanced.
Specific form of: an acyl-CoA + H2O = a carboxylate + CoA + H(+) (RHEA:70423)

Enzymes curated in Swiss-Prot (31 proteins, 22 organisms):
- Homo sapiens (Human): ACOT8 (O14734; physiological direction left-to-right; experimental; PMID:10944470, PMID:9299485); ACAA2 (P42765; physiological direction left-to-right; experimental; PMID:25478839); ACOT12 (Q8WYK0; physiological direction left-to-right; experimental; PMID:16951743)
- Mus musculus (Mouse): Acot8 (P58137; physiological direction left-to-right; experimental; PMID:11673457); Acaa2 (Q8BWT1; physiological direction left-to-right; by similarity); Acot12 (Q9DBK0; physiological direction left-to-right; by similarity)
- Rattus norvegicus (Rat): Acaa2 (P13437; physiological direction left-to-right; experimental; PMID:16476568); Acot8 (Q8VHK0; physiological direction left-to-right; experimental; PMID:11785945); Acot12 (Q99NB7; physiological direction left-to-right; experimental; PMID:11322891)
- Wickerhamomyces anomalus (Yeast) (Hansenula anomala): EAT1 (A0A1E3P8S6; experimental; PMID:28356220)
- Bos taurus (Bovine): ACAA2 (Q3T0R7; physiological direction left-to-right; by similarity)
- Candida albicans (strain SC5314 / ATCC MYA-2876) (Yeast): ACH1 (P83773)
- Candida glabrata (strain ATCC 2001 / BCRC 20586 / JCM 3761 / NBRC 0622 / NRRL Y-65 / CBS 138) (Yeast) (Nakaseomyces glabratus): ACH1 (Q6FPF3)
- Debaryomyces hansenii (strain ATCC 36239 / CBS 767 / BCRC 21394 / JCM 1990 / NBRC 0083 / IGC 2968) (Yeast) (Torulaspora hansenii): ACH1 (Q6BKW1)
- Dictyostelium discoideum (Social amoeba): ach1 (Q54K91)
- Eremothecium cymbalariae (strain CBS 270.75 / DBVPG 7215 / KCTC 17166 / NRRL Y-17582) (Yeast): EAT1 (G8JVR4; by similarity)
- Eremothecium gossypii (strain ATCC 10895 / CBS 109.51 / FGSC 9923 / NRRL Y-1056) (Yeast) (Ashbya gossypii): ACH1 (Q754Q2)
- Hanseniaspora uvarum (Yeast) (Kloeckera apiculata): EAT2 (A0A1E5RIW9; by similarity); EAT1 (A0A1E5RUL9; by similarity)
- Kluyveromyces lactis (strain ATCC 8585 / CBS 2359 / DSM 70799 / NBRC 1267 / NRRL Y-1140 / WM37) (Yeast) (Candida sphaerica): EAT1 (Q6CLY8; by similarity); ACH1 (Q6CNR2)
- Kluyveromyces marxianus (strain DMKU3-1042 / BCC 29191 / NBRC 104275) (Yeast) (Candida kefyr): EAT1 (W0T4A7; by similarity)
- Neurospora crassa (strain ATCC 24698 / 74-OR23-1A / CBS 708.71 / DSM 1257 / FGSC 987): acu-8 (P15937)
- Petasospora fabianii (Yeast) (Hansenula fabianii): EAT1 (A0A061B0Q2; by similarity)
- Pongo abelii (Sumatran orangutan) (Pongo pygmaeus abelii): ACAA2 (Q5RES5; physiological direction left-to-right; by similarity)
- Saccharomyces cerevisiae (strain ATCC 204508 / S288c) (Baker's yeast): ACH1 (P32316); EAT1 (P53208; by similarity)
- Schizosaccharomyces pombe (strain 972 / ATCC 24843) (Fission yeast): ach1 (Q9UUJ9)
- Wickerhamomyces ciferrii (Yeast) (Pichia ciferrii): EAT1 (K0KPV8; by similarity)
- Williopsis jadinii (Torula yeast) (Cyberlindnera jadinii): EAT1 (A0A1E4S2P1; by similarity)
- Yarrowia lipolytica (strain CLIB 122 / E 150) (Yeast) (Candida lipolytica): ACH1 (Q6C3Z9)

Literature: PMID:11785945, PMID:16951743, PMID:11673457, PMID:25002576

Enzyme classification: EC 3.1.2.1, acetyl-CoA hydrolase
Gene Ontology function: GO:0003986 acetyl-CoA hydrolase activity
Cross-references: MetaCyc ACETYL-COA-HYDROLASE-RXN; Reactome R-HSA-390304.3; KEGG R00227
Rhea entry RHEA:20289.
